Organism: Homo sapiens

Regulation collected from pathway and interaction resources:
1. Binding partners, no direction known: ASCC2 [HPRD, SPIKE; PMID 16169070]; FGFR3 [HPRD, SPIKE; PMID 16169070]; KRT31 [HuRI, IntAct; PMID 25416956, 32296183]; LITAF [HPRD, SPIKE; PMID 16169070]; MAGEA11 [HPRD, SPIKE; PMID 16189514]; MED19 [HPRD, SPIKE; PMID 16169070]; RHOXF2 [HPRD, SPIKE; PMID 16189514]; USP7 [HPRD, SPIKE; PMID 16713569]; YWHAB [DOMINO, HINT, HPRD, IntAct, SPIKE; PMID 15324660, 17353931, 35271311]

Intercellular roles and location: intracellular, transmembrane

Target: RADIL
Identifier: Q96JH8
Protein name: Ras-associating and dilute domain-containing protein